Organism: Lactococcus lactis subsp. cremoris (strain MG1363)

Member: Probable tRNA sulfurtransferase, gene thiI (llmg_0395), UniProt A2RIA6, EC 2.8.1.4
  [ThiI sulfur-carrier protein]-S-sulfanyl-L-cysteine + a uridine in tRNA + 2 reduced [2Fe-2S]-[ferredoxin] + ATP + H(+) = [ThiI sulfur-carrier protein]-L-cysteine + a 4-thiouridine in tRNA + 2 oxidized [2Fe-2S]-[ferredoxin] + AMP + diphosphate [RHEA:24176]
  [ThiS sulfur-carrier protein]-C-terminal Gly-Gly-AMP + S-sulfanyl-L-cysteinyl-[cysteine desulfurase] + AH2 = [ThiS sulfur-carrier protein]-C-terminal-Gly-aminoethanethioate + L-cysteinyl-[cysteine desulfurase] + A + AMP + 2 H(+) [RHEA:43340]
  Location: Cytoplasm
  Function: Catalyzes the ATP-dependent transfer of a sulfur to tRNA to produce 4-thiouridine in position 8 of tRNAs, which functions as a near-UV photosensor. Also catalyzes the transfer of sulfur to the sulfur carrier protein ThiS, forming ThiS-thiocarboxylate. This is a step in the synthesis of thiazole, in the thiamine biosynthesis pathway. The sulfur is donated as persulfide by IscS.
  Evidence for the pathway: by sequence model

Sub-pathway: 4-methyl-5-(2-phosphoethyl)-thiazole from 5-(2-hydroxyethyl)-4-methylthiazole
Step 1 of 1: Hydroxyethylthiazole kinase, gene thiM (llmg_1216), UniProt A2RKJ5, EC 2.7.1.50
  5-(2-hydroxyethyl)-4-methylthiazole + ATP = 4-methyl-5-(2-phosphooxyethyl)-thiazole + ADP + H(+) [RHEA:24212]
  Cofactors: Mg(2+)
  Function: Catalyzes the phosphorylation of the hydroxyl group of 4-methyl-5-beta-hydroxyethylthiazole (THZ).
  Evidence for the pathway: by sequence model

Sub-pathway: thiamine phosphate from 4-amino-2-methyl-5-diphosphomethylpyrimidine and 4-methyl-5-(2-phosphoethyl)-thiazole
Step 1 of 1: Thiamine-phosphate synthase, gene thiE (llmg_1218), UniProt A2RKJ7, EC 2.5.1.3
  2-[(2R,5Z)-2-carboxy-4-methylthiazol-5(2H)-ylidene]ethyl phosphate + 4-amino-2-methyl-5-(diphosphooxymethyl)pyrimidine + 2 H(+) = thiamine phosphate + CO2 + diphosphate [RHEA:47844]
  2-(2-carboxy-4-methylthiazol-5-yl)ethyl phosphate + 4-amino-2-methyl-5-(diphosphooxymethyl)pyrimidine + 2 H(+) = thiamine phosphate + CO2 + diphosphate [RHEA:47848]
  4-methyl-5-(2-phosphooxyethyl)-thiazole + 4-amino-2-methyl-5-(diphosphooxymethyl)pyrimidine + H(+) = thiamine phosphate + diphosphate [RHEA:22328]
  Cofactors: Mg(2+)
  Evidence for the pathway: by sequence model

Pathway: thiamine diphosphate biosynthesis (cofactor biosynthesis) in Lactococcus lactis subsp. cremoris (strain MG1363).
